Variant: FGFR1 mutation
KEGG variant 2260v2, Homo sapiens
Type: Loss of function
Gene: FGFR1  fibroblast growth factor receptor 1

Variations:
- mutations; OmimVar: 136350

Networks:
- MAPK signaling (nt06526)

Diseases:
- Hypogonadotropic hypogonadism (H00255)

References:
- Dode C et al. Loss-of-function mutations in FGFR1 cause autosomal dominant Kallmann syndrome. Nat Genet 33:463-5 (2003) doi:10.1038/ng1122
- Trarbach EB et al. Novel fibroblast growth factor receptor 1 mutations in patients with congenital hypogonadotropic hypogonadism with and without anosmia. J Clin Endocrinol Metab 91:4006-12 (2006) doi:10.1210/jc.2005-2793
